Organism: Escherichia coli (strain 55989 / EAEC)

Member: L-rhamnose mutarotase, gene rhaM (EC55989_4379), UniProt B7L9F7, EC 5.1.3.32
  alpha-L-rhamnose = beta-L-rhamnose [RHEA:25584]
  Location: Cytoplasm
  Evidence for the pathway: by sequence model

Pathway: L-rhamnose metabolism (carbohydrate metabolism) in Escherichia coli (strain 55989 / EAEC).
